Organisms with evidence: Homo sapiens, Bacillus subtilis subsp. subtilis str. 168, Escherichia coli str. K-12 substr. MG1655
Source: MetaCyc

Reaction steps:
1. protoheme + (2E,6E)-farnesyl diphosphate + H2O => ferroheme o + diphosphate (EC 2.5.1.141)
   enzyme: heme o synthase [Homo sapiens], encoded by COX10 (Q12887); located in membrane, mitochondrion
   enzyme: heme o synthase [Bacillus subtilis], encoded by ctaB1 (BSU12080), ctaB (BSU14880); located in plasma membrane (sensu Gram-positive Bacteria)
   enzyme: heme O synthase [Escherichia coli], encoded by cyoE (b0428); cofactors: Mg2+; located in inner membrane (sensu Gram-negative Bacteria)
2. ferroheme o + H2O + an oxidized unknown electron carrier => ferroheme i + a reduced unknown electron carrier
   enzyme: heme a synthase [Bacillus subtilis], encoded by ctaA (BSU14870); located in plasma membrane (sensu Gram-positive Bacteria)
   enzyme: heme a synthase [Homo sapiens], encoded by COX15 (O75878); located in mitochondrial inner membrane
3. ferroheme i + H2O + an oxidized unknown electron carrier => hydroxyferroheme i + a reduced unknown electron carrier
   enzyme: heme a synthase [Bacillus subtilis], encoded by ctaA (BSU14870); located in plasma membrane (sensu Gram-positive Bacteria)
   enzyme: heme a synthase [Homo sapiens], encoded by COX15 (O75878); located in mitochondrial inner membrane
4. hydroxyferroheme i => ferroheme a + H2O (spontaneous)
   enzyme: Heme A synthase [Bacillus subtilis], encoded by ctaA (BSU14870); located in plasma membrane (sensu Gram-positive Bacteria)
   enzyme: Heme A synthase COX15 [Homo sapiens], encoded by COX15 (O75878); located in mitochondrial inner membrane

Genes (6): COX10, ctaB1, ctaB, cyoE, ctaA, COX15

The pathway described above is: heme a biosynthesis

Identifier: PWY-7856
Pathway class: Heme Biosynthesis
Linked pathways: protoheme -> heme b biosynthesis II (oxygen-independent) -> heme b biosynthesis I (aerobic)
Expected taxonomic range: Eukaryota; Bacteria; Archaea
Key reactions: heme a synthase; heme a synthase
